EC 3.2.1.20: alpha-glucosidase (BRENDA) (part 4 of 27)
Reaction: Hydrolysis of terminal, non-reducing (1->4)-linked alpha-D-glucose residues with release of D-glucose

Substrates and products (continued):
- the enzyme is able to incorporate tracer quantities of alpha-D-glucose into glycogen starting either from alpha-D-glucose or maltose; Bos taurus [Bruni 1970]
- the enzyme is active with maltose, maltotriose, and sucrose; Homo sapiens [Jones 2011]
- the enzyme is not able to hydrolyze polysaccharides, such as amylose, amylopectin, starch, or alpha-, beta-, and gamma-cyclodextrin; Bifidobacterium longum subsp. Longum, Bifidobacterium longum subsp. Longum JCM1217 [Kim 2017]
- the enzyme mainly recognizes the non-reducing end of the substrate, releasing the glucose unit. Multifunctional enzyme that catalyzes the hydrolysis of terminal alpha-1,2-linked, alpha-1,3-linked and alpha-1,4-linked glucose residues, e.g. reaction of kojibiose hydrolase; Pyrobaculum arsenaticum, Pyrobaculum arsenaticum DSM 13514 [Jung 2016]
- the enzyme prefers short substrates, e.g. maltose and maltotriose, to longer substrates, and hydrolyzes alpha-1,4-glucosidic linkages, but also acts on alpha-1,2-, alpha-1,3-, and alpha-1,6-glucosidic linkages, substrate specificity, soluble starch is a poor substrate, the catalytic site contains three subsites, subsite affinity, overview; Schizosaccharomyces pombe [Okuyama 2005]
- the enzyme shows a transglycosylation property, by the release of oligosaccharides after 3 h of incubation with maltose, and specificity for short maltooligosaccharides, the enzymatic activity decreases following an increase in the polymerization degree of short maltooligosaccharides, low activity with maltoheptaose, no activity with starch; Thermoascus aurantiacus, Thermoascus aurantiacus CBMAI 756 [Carvalho 2010]
- the enzyme shows a wide substrate specificity cleaving alpha-(1,1)-, alpha-(1,2)-, alpha-(1,4)- and alpha-(1,6)-glucosidic linkages, and rapidly hydrolyzing 4-nitrophenyl alpha-D-glucoside alpha-(1,6) and sucrose alpha-(1,2) linkages. Recombinant and native display positive cooperativity to sucrose, turanose alpha-(1,3), kojibiose alpha-(1,2) and soluble starch alpha-(1,4), the recombinant His-tagged enzyme hydrolyzes isomaltose and soluble starch but with different Km values; Apis cerana indica [Kaewmuangmoon 2013]
- the enzyme shows no ability to bind to or digest raw starch; Cyberlindnera fabianii, Cyberlindnera fabianii J640 [Kato 2011]
- the enzyme shows strong transglycosylation activity; Aspergillus nidulans, Aspergillus nidulans ABPU1 [Kato 2002]
- the enzyme specifically hydrolyzes alpha-1,4-glucosidic bonds in maltose, maltooligosaccharides, and alpha-glucans, isomaltose is a poor substrate, residues Ala200 and Asn258 in the conserved region II and III, respectively, are largely responsible for substrate recognition; Geobacillus stearothermophilus, Geobacillus stearothermophilus ATCC 12016 [Tsujimoto 2007]
- the recombinant enzyme performs isomaltooligosaccharides (IMOs) synthesis by transglycosylation. Quantitative analyses of products maltose (M), isomaltose (IG2), panose (P), and isomaltotriose (IG3); Aspergillus niger [Zhao 2017]
- transglucosidase activity; Bos taurus, Bacillus sp. (in: Bacteria), Bacillus sp. (in: Bacteria) SAM1606 [Bruni 1970, Nakao 1994]
- transglucosylation activity by wild-type and Asn694 mutant enzymes forming isomaltooligosaccharides, overview. Isomaltose and panose are the predominant final products of wild-type alpha-glucosidase; Aspergillus niger [Ma 2017]
- transglucosylation activity with isomaltose and maltotriose; Bacillus licheniformis [Thirunavukkarasu 1984]
- 1,4-alpha-D-glucooligosaccharide + H2O -> alpha-D-glucose (short glucose oligomers, substrate derived from starch); Homo sapiens [Quezada-Calvillo 2007b]
- 1-O-alpha-D-glucopyranosyl-beta-D-fructofuranoside + H2O -> alpha-D-glucose + D-fructose; Erwinia rhapontici [Hall 2009]
- 3-O-alpha-D-glucopyranosyl-D-fructose + H2O -> alpha-D-glucose + D-fructose; Erwinia rhapontici [Hall 2009]
- 4-methylumbelliferyl alpha-D-galactopyranoside + H2O -> 4-methylumbelliferone + alpha-D-galactopyranose; Thermotoga maritima [Raasch 2000]
- 4-methylumbelliferyl alpha-D-glucopyranoside + H2O -> 4-methylumbelliferol + alpha-D-glucopyranose; Entamoeba histolytica, Thermus caldophilus, Thermus caldophilus GK24 [Bravo-Torres 2004, Nashiru 2001]
- 4-methylumbelliferyl alpha-D-glucopyranoside + H2O -> 4-methylumbelliferone + alpha-D-glucopyranose; Thermotoga maritima, Homo sapiens [Raasch 2000, Yoshimizu 2008]
- 4-methylumbelliferyl alpha-D-glucopyranoside + H2O -> 4-methylumbelliferone + alpha-D-glucose (assay at pH 4.0 or 6.5, 37°C); Caenorhabditis elegans [Sikora 2010]
- 4-methylumbelliferyl alpha-D-glucoside + H2O -> 4-methylumbelliferol + alpha-D-glucose (synthetic fluorogenic substrate, competitive to the other substrates); Entamoeba histolytica [Bravo-Torres 2003]
- 4-methylumbelliferyl alpha-D-glucoside + H2O -> 4-methylumbelliferone + alpha-D-glucose; Homo sapiens [Schneider 2016]
- 4-methylumbelliferyl-alpha-D-glucopyranoside + H2O -> 4-methylumbelliferol + alpha-D-glucose; Homo sapiens, Mus musculus, Cronobacter sakazakii, Cronobacter sakazakii 858 [Zhang 2006, Mosen 2006, Lehner 2006]
- 4-methylumbelliferyl-alpha-D-glucopyranoside + H2O -> 4-methylumbelliferone + alpha-D-glucose (assay at pH 7.0, 37°C, 30 min incubation); Candida albicans [Frade-Perez 2010]
- 4-methylumbelliferyl-alpha-D-glucopyranoside + H2O -> 4-methylumbelliferone + alpha-D-glucose (assay at room temperature, 10 min incubation, 7.4 nM enzyme concentration); Homo sapiens [Motabar 2009]
- 4-methylumbelliferyl-alpha-D-glucopyranoside + H2O assay at pH 4.0, 37°C, reaction stopped by addition of glycine or sodium carbonate; products: 4-methylumbelliferone + alpha-D-glucose; Homo sapiens [Flanagan 2009]
- 4-methylumbelliferyl-alpha-glucoside + H2O -> 4-methylumbelliferone + alpha-D-glucose; Homo sapiens, Rattus norvegicus, Rhizobium sp., Rhizobium sp. USDA 4280, Brassica oleracea, Oncorhynchus mykiss [Martiniuk 1981, Koster 1977, Lavrenova 1994, Fuller 1995, Hermans 1991, Berthelot 1999, Monroe 1999, Mehrani 1993, Bijvoet 1998]
- 4-methylumbelliferyl-alpha-glucoside + H2O -> 4-methylumbelliferone + alpha-D-glucose (4-methylumbelliferyl alpha-D-glucopyranoside); Homo sapiens [Tsuji 1988]
- 4-nitrophenyl 2-deoxy-alpha-D-glucopyranoside + H2O -> 4-nitrophenol + 2-deoxy-alpha-D-glucose; Homo sapiens [McVie-Wylie 2008]
- 4-nitrophenyl 2-deoxy-alpha-D-glucopyranoside + H2O -> 4-nitrophenol + 2-deoxy-alpha-D-glucose (low activity, wild-type and recombinant enzyme); Aspergillus niger, Aspergillus niger GN-3 [Ogawa 2006]
- 4-nitrophenyl 3-deoxy-alpha-D-glucopyranoside + H2O -> 4-nitrophenol + 3-deoxy-alpha-D-glucose (very low activity, wild-type and recombinant enzyme); Aspergillus niger [Ogawa 2006]
- 4-nitrophenyl alpha-D-galactopyranoside + H2O -> 4-nitrophenol + alpha-D-galactopyranose; Thermotoga maritima [Raasch 2000]
- 4-nitrophenyl alpha-D-glucopyranoside + H2O -> 4-nitrophenol + alpha-D-glucopyranose; Aspergillus nidulans, Mortierella alliacea, Thermotoga maritima, Trichoderma viride, Trichoderma viride TvMNT7, Thermus caldophilus, Thermus caldophilus GK24, Trichomonas vaginalis, Saccharolobus solfataricus, Saccharolobus solfataricus MT-4 / DSM 5833, Pyrococcus furiosus, Solanum tuberosum, Saccharomyces cerevisiae, Geobacillus stearothermophilus, Geobacillus sp., Caldanaerobacter subterraneus subsp. tengcongensis, Sulfurisphaera tokodaii, Thermoplasma acidophilum, Haloquadratum walsbyi, Haloquadratum walsbyi DSM 16854 [Kato 2002, Tanaka 2002, Raasch 2000, Shanmugam 2001, Nashiru 2001, Ter Kuile 2000, Martino 2001, Chang 2001, Taylor 2001, Ma 2008, Atta-ur-Rahman 2008, Coleri 2009, Lee 2008, Kim 2008, Hou 2008, Pascale 2010, Zhou 2010, Brown 1990, Park 2013, Seo 2011, Cuebas-Irizarry 2017]
- 4-nitrophenyl alpha-D-glucopyranoside + H2O -> 4-nitrophenol + alpha-D-glucopyranose (high activity); Apis mellifera [Nishimoto 2001]
- 4-nitrophenyl alpha-D-glucopyranoside + H2O -> 4-nitrophenol + alpha-D-glucopyranose (preferred substrate); Thermococcus sp., Thermococcus sp. AN1 [Chang 2001]
- 4-nitrophenyl alpha-D-glucopyranoside + H2O -> 4-nitrophenol + alpha-D-glucose; Saccharomyces cerevisiae, Aplysia fasciata, Saccharolobus solfataricus, Rattus norvegicus, Apis cerana japonica, Sus scrofa, Geobacillus stearothermophilus, Geobacillus stearothermophilus ATCC 12016, Bifidobacterium adolescentis, Mus musculus, Saccharolobus solfataricus 98/2, Sulfolobus acidocaldarius, Ferroplasma acidiphilum [Yamamoto 2004, Andreotti 2006, Ernst 2006, Giuliano 2004, Xu 2007, Luo 2008, Hari Babu 2008, Wongchawalit 2006, Kim 2007, Tsujimoto 2007, Harinantenaina 2008, Tadera 2006, Lam 2008, Martini 2007, Prabhakar Reddy 2009, Haseltine 1999a, Choi 2013, Ferrer 2005]
- 4-nitrophenyl alpha-D-glucopyranoside + H2O -> 4-nitrophenol + alpha-D-glucose (assay at pH 6.8); Saccharomyces cerevisiae [Li 2009]
- 4-nitrophenyl alpha-D-glucopyranoside + H2O -> 4-nitrophenol + alpha-D-glucose (assay at pH 7.5, 37°); Erwinia rhapontici [Hall 2009]
- 4-nitrophenyl alpha-D-glucopyranoside + H2O -> 4-nitrophenol + alpha-D-glucose (low activity); Picrophilus torridus [Angelov 2006]
- 4-nitrophenyl alpha-D-glucopyranoside + H2O -> 4-nitrophenol + alpha-D-glucose (preferred substrate); Bacillus thuringiensis serovar kurstaki, Bacillus thuringiensis serovar kurstaki HD-1 [Rowe 2004]
- 4-nitrophenyl alpha-D-glucopyranoside + H2O -> 4-nitrophenol + alpha-D-glucose (very low activity, wild-type and recombinant enzyme); Aspergillus niger, Aspergillus niger GN-3 [Ogawa 2006]
- 4-nitrophenyl alpha-D-glucopyranoside + H2O -> 4-nitrophenol + D-glucose; Beta vulgaris, Saccharomyces cerevisiae, Geobacillus stearothermophilus, Aspergillus niger, Zea mays, Apis mellifera, Oryza sativa, Saccharolobus solfataricus, Alkalihalophilus pseudofirmus, Alkalihalophilus pseudofirmus 703, Geobacillus stearothermophilus U2 [Hakamata 2009, Haseltine 1999b, Dimitrijevic 2012, Wang 2017b, Chen 2018]
- 4-nitrophenyl alpha-D-glucopyranoside + H2O -> 4-nitrophenol + D-glucose (assay at 60°C); Caldanaerobacter subterraneus subsp. tengcongensis MB4 [Zhou 2009]
- 4-nitrophenyl alpha-D-glucopyranoside + H2O -> 4-nitrophenol + D-glucose (assay at 65°C, pH 5.0, reaction stopped with Na2CO3); Aspergillus niveus [da Silva 2009]
- 4-nitrophenyl alpha-D-glucopyranoside + H2O -> 4-nitrophenol + D-glucose (assay at pH 5.0, 37°C, reaction stopped by adding sodium carbonate); Chilo suppressalis [Zibaee 2009]
- 4-nitrophenyl alpha-D-glucopyranoside + H2O -> 4-nitrophenol + D-glucose (assay at pH 5.5, 30°C); Rhodnius prolixus [Mury 2009]
- 4-nitrophenyl alpha-D-glucopyranoside + H2O -> 4-nitrophenol + D-glucose (assay at pH 5.5, 50°C, reaction terminated by sodium carbonate solution); Aspergillus niger [Chen 2010]
- 4-nitrophenyl alpha-D-glucopyranoside + H2O -> 4-nitrophenol + D-glucose (assay at pH 6.8, 37°C, reaction stopped by adding of NaOH); Homo sapiens [Ryu 2010]
- 4-nitrophenyl alpha-D-glucopyranoside + H2O -> ? (PNP-G); Saccharomyces cerevisiae [Ngoupayo 2008]
- 4-nitrophenyl alpha-D-glucopyranosyl-1,4-alpha-D-glucopyranoside + H2O -> 4-nitrophenol + alpha-D-glucose (alpha-1,4-glycosidic bond); Aplysia fasciata [Andreotti 2006]
- 4-nitrophenyl alpha-D-glucoside + H2O -> 4-nitrophenol + alpha-D-glucose; Homo sapiens, Bifidobacterium longum subsp. Longum, Geobacillus stearothermophilus, Geobacillus stearothermophilus U2 [Jhong 2015, Kim 2017, Chen 2018]
- 4-nitrophenyl alpha-D-glucoside + H2O -> 4-nitrophenol + D-glucose; Apis cerana japonica [Wongchawalit 2006]
- 4-nitrophenyl alpha-D-glucoside + H2O -> 4-nitrophenol + D-glucose (assay at pH 6.0, 30°C); Quesada gigas [Fonseca 2010]
- 4-nitrophenyl alpha-D-glucoside + H2O -> 4-nitrophenol + D-glucose (low activity); Apis cerana indica [Kaewmuangmoon 2013]
- 4-nitrophenyl alpha-D-glucoside -> 4-nitrophenol + alpha-D-glucose; Rhizobium sp., Rhizobium sp. USDA 4280 [Berthelot 1999]
- 4-nitrophenyl alpha-D-mannopyranoside + H2O -> 4-nitrophenol + alpha-D-mannopyranose; Trichoderma viride, Trichoderma viride TvMNT7 [Shanmugam 2001]
- 4-nitrophenyl alpha-glucopyranoside + H2O -> 4-nitrophenol + alpha-glucopyranose; Tetrahymena pyriformis [Banno 1985]
- 4-nitrophenyl beta-D-glucopyranoside + H2O -> 4-nitrophenol + beta-D-glucopyranose; Lactobacillus acidophilus [Li 1983]
- 4-O-alpha-D-glucopyranosyl-D-fructose + H2O -> alpha-D-glucose + D-fructose; Erwinia rhapontici [Hall 2009]
- 4-O-alpha-D-glucopyranosyl-D-glucopyranose + H2O -> alpha-D-glucose + alpha-D-glucose; Erwinia rhapontici [Hall 2009]
- 4-O-alpha-D-glucopyranosyl-D-sorbitol + H2O -> alpha-D-glucose + D-sorbitol; Erwinia rhapontici [Hall 2009]
- 5-O-alpha-D-glucopyranosyl-D-fructose + H2O -> alpha-D-glucose + D-fructose; Erwinia rhapontici [Hall 2009]
- 6-bromo-2-naphthyl-alpha-D-glucopyranoside + H2O -> ?; Bos taurus [Bruni 1970]
- 6-O-alpha-D-glucopyranosyl-D-fructofuranoside + H2O -> alpha-D-glucose + D-fructose; Erwinia rhapontici [Hall 2009]
- alpha,alpha-1,1-trehalose + H2O -> ? (preferred substrate); Thermus thermophilus HB27 [Alarico 2008]
- alpha,beta-1,1-trehalose + H2O -> ?; Thermus thermophilus HB27 [Alarico 2008]
- alpha-cyclodextrin + H2O -> alpha-D-glucose (low activity with isozymes MG4 and MG6); Camelus dromedarius [Mohamed 2007]
- amylopectin + H2O -> ? (assay at 65°C, pH 5.0, reaction stopped with Na2CO3); Aspergillus niveus [da Silva 2009]
- amylopectin + H2O -> ? (high activity); Mortierella alliacea [Tanaka 2002]

References:
[Tsuji 1988] Tsuji, A.; Suzuki, Y. Solubilization of membrane-bound acid alpha-glucosidase by proteolysis (1988), Biochem. Biophys. Res. Commun., 151, 1358-1363.
[Banno 1985] Banno, Y.; Nozawa, Y. Purification and characterization of lysosomal alpha-glucosidase secreted by eukaryote Tetrahymena (1985), J. Biochem., 97, 409-418.
[Thirunavukkarasu 1984] Thirunavukkarasu, M.; Priest, F.G. Purification and characterization of an extracellular and a cellular alpha-glucosidase from Bacillus licheniformis (1984), J. Gen. Microbiol., 130, 3135-3141.
[Li 1983] Li, K.B.; Chan, K.Y. Production and properties of alpha-glucosidase from Lactobacillus acidophilus (1983), Appl. Environ. Microbiol., 46, 1380-1387.
[Martiniuk 1981] Martiniuk, F.; Hirschhorn, R. Characterization of neutral isozymes of human alpha-glucosidase: differences in substrate specificity, molecular weight and electrophoretic mobility (1981), Biochim. Biophys. Acta, 658, 248-261.
[Koster 1977] Koster, J.F.; Slee, R.G. Some properties of human liver acid alpha-glucosidase (1977), Biochim. Biophys. Acta, 482, 89-97.
[Bruni 1970] Bruni, C.B.; Sica, V.; Auricchio, F.; Covelli, I. Further kinetic and structural characterization of the lysosomal alpha-D-glucoside glucohydrolase from cattle liver (1970), Biochim. Biophys. Acta, 212, 470-477.
[Lavrenova 1994] Lavrenova, T.P.; Presnova, V.N. Rat liver neutral alpha-glucosidase: isolation and characterization (1994), Biochem. Mol. Biol. Int., 32, 671-679.
[Fuller 1995] Fuller, M.; van der Ploeg, A.; Reuser, A.J.J.; Anson, D.S.; Hopwood, J.J. Isolation and characterisation of a recombinant, precursor form of lysosomal acid alpha-glucosidase (1995), Eur. J. Biochem., 234, 903-909.
[Hermans 1991] Hermans, M.M.P.; Kroos, M.A.; van Beeumen, J.; Oostra, B.A.; Reuser, A.J.J. Human lysosomal alpha-glucosidase. Characterization of the catalytic site (1991), J. Biol. Chem., 266, 13507-13512.
[Berthelot 1999] Berthelot, K.; Delmotte, F.M. Purification and characterization of an alpha-glucosidase from Rhizobium sp. (Robinia pseudoacacia L.) strain USDA 4280 (1999), Appl. Environ. Microbiol., 65, 2907-2911.
[Monroe 1999] Monroe, J.D.; Gough, C.M.; Chandler, L.E.; Loch, C.M.; Ferrante, J.E.; Wright, P.W. Structure, properties, and tissue localization of apoplastic alpha-glucosidase in crucifers (1999), Plant Physiol., 119, 385-397.
[Mehrani 1993] Mehrani, H.; Storey, K.B. Characterization of alpha-glucosidases from rainbow trout liver (1993), Arch. Biochem. Biophys., 306, 188-194.
[Bijvoet 1998] Bijvoet, A.G.A.; Kroos, M.A.; Pieper, F.R.; van der Vliet, M.; de Boer, H.; van der Ploeg, A.T.; Verbeet, M.P.; Reuser, A.J.J. Recombinant human acid alpha-glucosidase: high level production in mouse milk, biochemical characteristics, correction of enzyme deficiency in GSDII KO mice (1998), Hum. Mol. Genet., 7, 1815-1824.
[Nakao 1994] Nakao, M.; Nakayama, T.; Harada, M.; Kakudo, A.; Ikemoto, H.; Kobayashi, S.; Shibano, Y. Purification and characterization of a Bacillus sp. SAM1606 thermostable alpha-glucosidase with transglucosylation activity (1994), Appl. Microbiol. Biotechnol., 41, 337-343.
[Bravo-Torres 2003] Bravo-Torres, J.C.; Calvo-Mendez, C.; Flores-Carreon, A.; Lopez-Romero, E. Purification and biochemical characterization of a soluble alpha-glucosidase from the parasite Entamoeba histolytica (2003), Antonie van Leeuwenhoek, 84, 169-178.
[Kato 2002] Kato, N.; Suyama, S.; Shirokane, M.; Kato, M.; Kobayashi, T.; Tsukagoshi, N. Novel alpha-glucosidase from Aspergillus nidulans with strong transglycosylation activity (2002), Appl. Environ. Microbiol., 68, 1250-1256.
[Nishimoto 2001] Nishimoto, M.; Kubota, M.; Tsuji, M.; Mori, H.; Kimura, A.; Matsui, H.; Chiba, S. Purification and substrate specificity of honeybee, Apis mellifera L., alpha-glucosidase III (2001), Biosci. Biotechnol. Biochem., 65, 1610-1616.
[Tanaka 2002] Tanaka, Y.; Aki, T.; Hidaka, Y.; Furuya, Y.; Kawamoto, S.; Shigeta, S.; Ono, K.; Suzuki, O. Purification and characterization of a novel fungal alpha-glucosidase from Mortierella alliacea with high starch-hydrolytic activity (2002), Biosci. Biotechnol. Biochem., 66, 2415-2423.
[Raasch 2000] Raasch, C.; Streit, W.; Schanzer, J.; Bibel, M.; Gosslar, U.; Liebl, W. Thermotoga maritima AglA, an extremely thermostable NAD+-, Mn2+-, and thiol-dependent alpha-glucosidase (2000), Extremophiles, 4, 189-200.
[Bravo-Torres 2004] Bravo-Torres, J.C.; Villagomez-Castro, J.C.; Calvo-Mendez, C.; Flores-Carreon, A.; Lopez-Romero, E. Purification and biochemical characterisation of a membrane-bound alpha-glucosidase from the parasite Entamoeba histolytica (2004), Int. J. Parasitol., 34, 455-462.
[Shanmugam 2001] Shanmugam, V.; Sriram, S.; Babu, S.; Nandakumar, R.; Raguchander, T.; Balasubramanian, P.; Samiyappan, R. Purification and characterization of an extracellular alpha-glucosidase protein from Trichoderma viride which degrades a phytotoxin associated with sheath blight disease in rice (2001), J. Appl. Microbiol., 90, 320-329.
[Nashiru 2001] Nashiru, O.; Koh, S.; Lee, S.Y.; Lee, D.S. Novel alpha-glucosidase from extreme thermophile Thermus caldophilus GK24 (2001), J. Biochem. Mol. Biol., 34, 347-354.
[Ter Kuile 2000] Ter Kuile, B.H.; Hrdy, I.; Sanchez, L.B.; Muller, M. Purification and specificity of two alpha-glucosidase isoforms of the parasitic protist Trichomonas vaginalis (2000), J. Eukaryot. Microbiol., 47, 440-442.
[Martino 2001] Martino, A.; Schiraldi, C.; Fusco, S.; Di Lernia, I.; Costabile, T.; Pellicano, T.; Marotta, M.; Generoso, M.; van der Oost, J.; Sensen, C.W.; Charlebois, R.L.; Moracci, M.; Rossi, M.; De Rosa, M. Properties of the recombinant alpha-glucosidase from Sulfolobus solfataricus in relation to starch processing (2001), J. Mol. Catal. B, 11, 787-794.
[Chang 2001] Chang, S.T.; Parker, K.N.; Bauer, M.W.; Kelly, R.M. alpha-Glucosidase from Pyrococcus furiosus (2001), Methods Enzymol., 330, 260-269.
[Taylor 2001] Taylor, M.A.; Ross, H.A.; McRae, D.; Wright, F.; Viola, R.; Davies, H.V. Copy-DNA cloning and characterisation of a potato alpha-glucosidase: expression in Escherichia coli and effects of down-regulation in transgenic potato (2001), Planta, 213, 258-264.
[Okuyama 2005] Okuyama, M.; Tanimoto, Y.; Ito, T.; Anzai, A.; Mori, H.; Kimura, A.; Matsui, H.; Chiba, S. Purification and characterization of the hyper-glycosylated extracellular alpha-glucosidase from Schizosaccharomyces pombe (2005), Enzyme Microb. Technol., 37, 472-480.
[Rowe 2004] Rowe, G.E.; Margaritis, A. Enzyme kinetic properties of alpha-1,4-glucosidase in Bacillus thuringiensis (2004), Biochem. Eng. J., 17, 121-128.
[Yamamoto 2004] Yamamoto, K.; Nakayama, A.; Yamamoto, Y.; Tabata, S. Val216 decides the substrate specificity of alpha-glucosidase in Saccharomyces cerevisiae (2004), Eur. J. Biochem., 271, 3414-3420.
[Ogawa 2006] Ogawa, M.; Nishio, T.; Minoura, K.; Uozumi, T.; Wada, M.; Hashimoto, N.; Kawachi, R.; Oku, T. Recombinant alpha-glucosidase from Aspergillus niger. Overexpression by Emericella nidulans, purification and characterization (2006), J. Appl. Glycosci., 53, 13-16.
[Andreotti 2006] Andreotti, G.; Giordano, A.; Tramice, A.; Mollo, E.; Trincone, A. Hydrolyses and transglycosylations performed by purified alpha-D-glucosidase of the marine mollusc Aplysia fasciata (2006), J. Biotechnol., 122, 274-284.
[Ernst 2006] Ernst, H.A.; Lo Leggio, L.; Willemoes, M.; Leonard, G.; Blum, P.; Larsen, S. Structure of the Sulfolobus solfataricus alpha-glucosidase: implications for domain conservation and substrate recognition in GH31 (2006), J. Mol. Biol., 358, 1106-1124.
[Giuliano 2004] Giuliano, M.; Schiraldi, C.; Marotta, M.R.; Hugenholtz, J.; De Rosa, M. Expression of Sulfolobus solfataricus alpha-glucosidase in Lactococcus lactis (2004), Appl. Microbiol. Biotechnol., 64, 829-832.
[Xu 2007] Xu, H.W.; Dai, G.F.; Liu, G.Z.; Wang, J.F.; Liu, H.M. Synthesis of andrographolide derivatives: a new family of alpha-glucosidase inhibitors (2007), Bioorg. Med. Chem., 15, 4247-4255.
[Luo 2008] Luo, J.G.; Ma, L.; Kong, L.Y. New triterpenoid saponins with strong alpha-glucosidase inhibitory activity from the roots of Gypsophila oldhamiana (2008), Bioorg. Med. Chem., 16, 2912-2920.
[Hari Babu 2008] Hari Babu, T.; Rama Subba Rao, V.; Tiwari, A.K.; Suresh Babu, K.; Srinivas, P.V.; Ali, A.Z.; Madhusudana Rao, J. Synthesis and biological evaluation of novel 8-aminomethylated oroxylin A analogues as alpha-glucosidase inhibitors (2008), Bioorg. Med. Chem. Lett., 18, 1659-1662.
[Wongchawalit 2006] Wongchawalit, J.; Yamamoto, T.; Nakai, H.; Kim, Y.M.; Sato, N.; Nishimoto, M.; Okuyama, M.; Mori, H.; Saji, O.; Chanchao, C.; Wongsiri, S.; Surarit, R.; Svasti, J.; Chiba, S.; Kimura, A. Purification and characterization of alpha-glucosidase I from Japanese honeybee (Apis cerana japonica) and molecular cloning of its cDNA (2006), Biosci. Biotechnol. Biochem., 70, 2889-2898.
[Mohamed 2007] Mohamed, S.A.; Fahmy, A.S.; Salah, H.A. Disaccharidase activities in camel small intestine: Biochemical investigations of maltase-glucoamylase activity (2007), Comp. Biochem. Physiol. B, 146B, 124-130.
[Kim 2007] Kim, J.H.; Kim, H.J.; Park, H.W.; Youn, S.H.; Choi, D.Y.; Shin, C.S. Development of inhibitors against lipase and alpha-glucosidase from derivatives of monascus pigment (2007), FEMS Microbiol. Lett., 276, 93-98.
[Zhang 2006] Zhang, H.; Kallwass, H.; Young, S.P.; Carr, C.; Dai, J.; Kishnani, P.S.; Millington, D.S.; Keutzer, J.; Chen, Y.T.; Bali, D. Comparison of maltose and acarbose as inhibitors of maltase-glucoamylase activity in assaying acid alpha-glucosidase activity in dried blood spots for the diagnosis of infantile Pompe disease (2006), Genet. Med., 8, 302-306.
[Angelov 2006] Angelov, A.; Putyrski, M.; Liebl, W. Molecular and biochemical characterization of alpha-glucosidase and alpha-mannosidase and their clustered genes from the thermoacidophilic archaeon Picrophilus torridus (2006), J. Bacteriol., 188, 7123-7131.
[Tsujimoto 2007] Tsujimoto, Y.; Tanaka, H.; Takemura, R.; Yokogawa, T.; Shimonaka, A.; Matsui, H.; Kashiwabara, S.; Watanabe, K.; Suzuki, Y. Molecular determinants of substrate recognition in thermostable alpha-glucosidases belonging to glycoside hydrolase family 13 (2007), J. Biochem., 142, 87-93.
[Mosen 2006] Mosen, H.; Salehi, A.; Henningsson, R.; Lundquist, I. Nitric oxide inhibits, and carbon monoxide activates, islet acid alpha-glucoside hydrolase activities in parallel with glucose-stimulated insulin secretion (2006), J. Endocrinol., 190, 681-693.
[Harinantenaina 2008] Harinantenaina, L.; Matsunami, K.; Otsuka, H.; Kawahata, M.; Yamaguchi, K.; Asakawa, Y. Secondary metabolites of Cinnamosma madagascariensis and their alpha-glucosidase inhibitory properties (2008), J. Nat. Prod., 71, 123-126.
[Tadera 2006] Tadera, K.; Minami, Y.; Takamatsu, K.; Matsuoka, T. Inhibition of alpha-glucosidase and alpha-amylase by flavonoids (2006), J. Nutr. Sci. Vitaminol., 52, 149-153.
[Quezada-Calvillo 2007b] Quezada-Calvillo, R.; Robayo-Torres, C.C.; Ao, Z.; Hamaker, B.R.; Quaroni, A.; Brayer, G.D.; Sterchi, E.E.; Baker, S.S.; Nichols, B.L. Luminal substrate 'brake' on mucosal maltase-glucoamylase activity regulates total rate of starch digestion to glucose (2007), J. Pediatr. Gastroenterol. Nutr., 45, 32-43.
[Lam 2008] Lam, S.H.; Chen, J.M.; Kang, C.J.; Chen, C.H.; Lee, S.S. alpha-Glucosidase inhibitors from the seeds of Syagrus romanzoffiana (2008), Phytochemistry, 69, 1173-1178.
[Martini 2007] Martini, A.C.; Molina, R.I.; Vincenti, L.M.; Santillan, M.E.; Stutz, G.; Ruiz, R.D.; Fiol de Cuneo, M. Neutral alpha-glucosidase activity in mouse: a marker of epididymal function? (2007), Reprod. Fertil. Dev., 19, 563-568.
[Lehner 2006] Lehner, A.; Riedel, K.; Rattei, T.; Ruepp, A.; Frishman, D.; Breeuwer, P.; Diep, B.; Eberl, L.; Stephan, R. Molecular characterization of the alpha-glucosidase activity in Enterobacter sakazakii reveals the presence of a putative gene cluster for palatinose metabolism (2006), Syst. Appl. Microbiol., 29, 609-625.
[Ngoupayo 2008] Ngoupayo, J.; Tabopda, T.K.; Ali, M.S.; Tsamo, E. alpha-Glucosidase inhibitors from Garcinia brevipedicellata (Clusiaceae) (2008), Chem. Pharm. Bull., 56, 1466-1469.
[Yoshimizu 2008] Yoshimizu, M.; Tajima, Y.; Matsuzawa, F.; Aikawa, S.; Iwamoto, K.; Kobayashi, T.; Edmunds, T.; Fujishima, K.; Tsuji, D.; Itoh, K.; Ikekita, M.; Kawashima, I.; Sugawara, K.; Ohyanagi, N.; Suzuki, T.; Togawa, T.; Ohno, K.; Sakuraba, H. Binding parameters and thermodynamics of the interaction of imino sugars with a recombinant human acid alpha-glucosidase (alglucosidase alfa): insight into the complex formation mechanism (2008), Clin. Chim. Acta, 391, 68-73.
[Alarico 2008] Alarico, S.; da Costa, M.S.; Empadinhas, N. Molecular and physiological role of the trehalose-hydrolyzing alpha-glucosidase from Thermus thermophilus HB27 (2008), J. Bacteriol., 190, 2298-2305.
[Ma 2008] Ma, C.M.; Hattori, M.; Daneshtalab, M.; Wang, L. Chlorogenic acid derivatives with alkyl chains of different lengths and orientations: potent alpha-glucosidase inhibitors (2008), J. Med. Chem., 51, 6188-6194.
[Atta-ur-Rahman 2008] Atta-ur-Rahman, F.A.; Zareen, S.; Choudhary, M.I.; Akhtar, M.N.; Khan, S.N. alpha-Glucosidase inhibitory activity of triterpenoids from Cichorium intybus (2008), J. Nat. Prod., 71, 910-913.
[Coleri 2009] Coleri, A.; Cokmus, C.; Ozcan, B.; Akkoc, N.; Akcelik, M. Isolation of alpha-glucosidase-producing thermophilic bacilli from hot springs of Turkey (2009), Mikrobiologiia, 78, 68-78.
[McVie-Wylie 2008] McVie-Wylie, A.J.; Lee, K.L.; Qiu, H.; Jin, X.; Do, H.; Gotschall, R.; Thurberg, B.L.; Rogers, C.; Raben, N.; OCallaghan, M.; Canfield, W.; Andrews, L.; McPherson, J.M.; Mattaliano, R.J. Biochemical and pharmacological characterization of different recombinant acid alpha-glucosidase preparations evaluated for the treatment of Pompe disease (2008), Mol. Genet. Metab., 94, 448-455.
[Lee 2008] Lee, S.S.; Lin, H.C.; Chen, C.K. Acylated flavonol monorhamnosides, alpha-glucosidase inhibitors, from Machilus philippinensis (2008), Phytochemistry, 69, 2347-2353.
[Kim 2008] Kim, K.Y.; Nam, K.A.; Kurihara, H.; Kim, S.M. Potent alpha-glucosidase inhibitors purified from the red alga Grateloupia elliptica (2008), Phytochemistry, 69, 2820-2825.
[Hou 2008] Hou, W.; Li, Y.; Zhang, Q.; Wei, X.; Peng, A.; Chen, L.; Wei, Y. Triterpene acids isolated from Lagerstroemia speciosa leaves as alpha-glucosidase inhibitors (2008), Phytother. Res., 23, 614-618.
[Frade-Perez 2010] Frade-Perez, M.D.; Hernandez-Cervantes, A.; Flores-Carreon, A.; Mora-Montes, H.M. Biochemical characterization of Candida albicans alpha-glucosidase I heterologously expressed in Escherichia coli (2010), Antonie van Leeuwenhoek, 98, 291-298.
[Zibaee 2009] Zibaee, A.; Bandani, A.R.; Ramzi, S. Enzymatic properties of alpha- and beta-glucosidases extracted from midgut and salivary glands of rice striped stem borer, Chilo suppressalis Walker (Lepidoptera: Pyralidae) (2009), C. R. Biol., 332, 633-641.
[Hall 2009] Hall, B.G.; Pikis, A.; Thompson, J. Evolution and biochemistry of family 4 glycosidases: implications for assigning enzyme function in sequence annotations (2009), Mol. Biol. Evol., 26, 2487-2497.
[Motabar 2009] Motabar, O.; Shi, Z.D.; Goldin, E.; Liu, K.; Southall, N.; Sidransky, E.; Austin, C.P.; Griffiths, G.L.; Zheng, W. A new resorufin-based alpha-glucosidase assay for high-throughput screening (2009), Anal. Biochem., 390, 79-84.
[da Silva 2009] da Silva, T.M.; Michelin, M.; Damasio, A.R.; Maller, A.; Almeida, F.B.; Ruller, R.; Ward, R.J.; Rosa, J.C.; Jorge, J.A.; Terenzi, H.F.; Polizeli, M.d.e..L. Purification and biochemical characterization of a novel alpha-glucosidase from Aspergillus niveus (2009), Antonie van Leeuwenhoek, 96, 569-578.
[Prabhakar Reddy 2009] Prabhakar Reddy, P.; Tiwari, A.K.; Ranga Rao, R.; Madhusudhana, K.; Rama Subba Rao, V.; Ali, A.Z.; Suresh Babu, K.; Madhusudana Rao, J. New Labdane diterpenes as intestinal alpha-glucosidase inhibitor from antihyperglycemic extract of Hedychium spicatum (Ham. Ex Smith) rhizomes (2009), Bioorg. Med. Chem. Lett., 19, 2562-2565.
[Fonseca 2010] Fonseca, F.V.; Silva, J.R.; Samuels, R.I.; DaMatta, R.A.; Terra, W.R.; Silva, C.P. Purification and partial characterization of a midgut membrane-bound alpha-glucosidase from Quesada gigas (Hemiptera: Cicadidae) (2010), Comp. Biochem. Physiol. B, 155, 20-25.
[Hakamata 2009] Hakamata, W.; Kurihara, M.; Okuda, H.; Nishio, T.; Oku, T. Design and screening strategies for alpha-glucosidase inhibitors based on enzymological information (2009), Curr. Top. Med. Chem., 9, 3-12.
[Flanagan 2009] Flanagan, J.J.; Rossi, B.; Tang, K.; Wu, X.; Mascioli, K.; Donaudy, F.; Tuzzi, M.R.; Fontana, F.; Cubellis, M.V.; Porto, C.; Benjamin, E.; Lockhart, D.J.; Valenzano, K.J.; Andria, G.; Parenti, G.; Do, H.V. The pharmacological chaperone 1-deoxynojirimycin increases the activity and lysosomal trafficking of multiple mutant forms of acid alpha-glucosidase (2009), Hum. Mutat., 30, 1683-1692.
[Li 2009] Li, Y.Q.; Zhou, F.C.; Gao, F.; Bian, J.S.; Shan, F. Comparative evaluation of quercetin, isoquercetin and rutin as inhibitors of alpha-glucosidase (2009), J. Agric. Food Chem., 57, 11463-11468.
[Ryu 2010] Ryu, H.W.; Lee, B.W.; Curtis-Long, M.J.; Jung, S.; Ryu, Y.B.; Lee, W.S.; Park, K.H. Polyphenols from Broussonetia papyrifera displaying potent alpha-glucosidase inhibition (2010), J. Agric. Food Chem., 58, 202-208.
[Chen 2010] Chen, D.L.; Tong, X.; Chen, S.W.; Chen, S.; Wu, D.; Fang, S.G.; Wu, J.; Chen, J. Heterologous expression and biochemical characterization of alpha-glucosidase from Aspergillus niger by Pichia pastroris (2010), J. Agric. Food Chem., 58, 4819-4824.
[Zhou 2009] Zhou, C.; Xue, Y.; Zhang, Y.; Zeng, Y.; Ma, Y. Recombinant expression and characterization of Thermoanaerobacter tengcongensis thermostable alpha-glucosidase with regioselectivity for high yield isomaltooligosaccharides synthesis (2009), J. Microbiol. Biotechnol., 19, 1547-1556.
[Sikora 2010] Sikora, J.; Urinovská, J.; Majer, F.; Poupetová, H.; Hlavatá, J.; Kostrouchová, M.; Ledvinová, J.; Hrebícek, M. Bioinformatic and biochemical studies point to AAGR-1 as the ortholog of human acid alpha-glucosidase in Caenorhabditis elegans (2010), Mol. Cell. Biochem., 341, 51-63.
[Mury 2009] Mury, F.B.; da Silva, J.R.; Ferreira, L.S.; dos Santos Ferreira, B.; de Souza-Filho, G.A.; de Souza-Neto, J.A.; Ribolla, P.E.; Silva, C.P.; do Nascimento, V.V.; Machado, O.L.; Berbert-Molina, M.A.; Dansa-Petretski, M. Alpha-glucosidase promotes hemozoin formation in a blood-sucking bug: an evolutionary history (2009), PLoS ONE, 4, e6966.
[Jones 2011] Jones, K.; Sim, L.; Mohan, S.; Kumarasamy, J.; Liu, H.; Avery, S.; Naim, H.Y.; Quezada-Calvillo, R.; Nichols, B.L.; Pinto, B.M.; Rose, D.R. Mapping the intestinal alpha-glucogenic enzyme specificities of starch digesting maltase-glucoamylase and sucrase-isomaltase (2011), Bioorg. Med. Chem., 19, 3929-3934.
[Kato 2011] Kato, M.; Kitajima, T.; Iefuji, H. Isolation and characterization of glucoamylase from a wastewater treatment yeast Hansenula fabianii J640, and construction of expression vector (2011), Appl. Microbiol. Biotechnol., 90, 981-987.
[Pascale 2010] Pascale, R.; Carocci, A.; Catalano, A.; Lentini, G.; Spagnoletta, A.; Cavalluzzi, M.M.; De Santis, F.; De Palma, A.; Scalera, V.; Franchini, C. New N-(phenoxydecyl)phthalimide derivatives displaying potent inhibition activity towards alpha-glucosidase (2010), Bioorg. Med. Chem., 18, 5903-5914.
[Zhou 2010] Zhou, C.; Xue, Y.; Ma, Y. Enhancing the thermostability of alpha-glucosidase from Thermoanaerobacter tengcongensis MB4 by single proline substitution (2010), J. Biosci. Bioeng., 110, 12-17.
[Carvalho 2010] Carvalho, A.F.; Boscolo, M.; da Silva, R.; Ferreira, H.; Gomes, E. Purification and characterization of the alpha-glucosidase produced by thermophilic fungus Thermoascus aurantiacus CBMAI 756 (2010), J. Microbiol., 48, 452-459.
[Haseltine 1999a] Haseltine, C.; Montalvo-Rodriguez, R.; Carl, A.; Bini, E.; Blum, P. Extragenic pleiotropic mutations that repress glycosyl hydrolase expression in the hyperthermophilic archaeon Sulfolobus solfataricus (1999), Genetics, 152, 1353-1361.
[Brown 1990] Brown, S.H.; Costantino, H.R.; Kelly, R.M. Characterization of amylolytic enzyme activities associated with the hyperthermophilic archaebacterium Pyrococcus furiosus (1990), Appl. Environ. Microbiol., 56, 1985-1991.
[Park 2013] Park, J.E.; Park, S.H.; Woo, J.Y.; Hwang, H.S.; Cha, J.; Lee, H. Enzymatic properties of a thermostable alpha-glucosidase from acidothermophilic crenarchaeon Sulfolobus tokodaii strain 7 (2013), J. Microbiol. Biotechnol., 23, 56-63.
[Haseltine 1999b] Haseltine, C.; Montalvo-Rodriguez, R.; Bini, E.; Carl, A.; Blum, P. Coordinate transcriptional control in the hyperthermophilic archaeon Sulfolobus solfataricus (1999), J. Bacteriol., 181, 3920-3927.
[Choi 2013] Choi, K.H.; Hwang, S.; Cha, J. Identification and characterization of MalA in the maltose/maltodextrin operon of Sulfolobus acidocaldarius DSM639 (2013), J. Bacteriol., 195, 1789-1799.
[Ferrer 2005] Ferrer, M.; Golyshina, O.V.; Plou, F.J.; Timmis, K.N.; Golyshin, P.N. A novel alpha-glucosidase from the acidophilic archaeon Ferroplasma acidiphilum strain Y with high transglycosylation activity and an unusual catalytic nucleophile (2005), Biochem. J., 391, 269-276.
[Dimitrijevic 2012] Dimitrijevic, A.; Velickovic, D.; Milosavic, N.; Bezbradica, D. Specificity of maltase to maltose in three different directions of reaction: hydrolytic, vanillyl alcohol glucoside and vanillyl alcohol isomaltoside synthesis (2012), Biotechnol. Prog., 28, 1450-1456.
[Kaewmuangmoon 2013] Kaewmuangmoon, J.; Kilaso, M.; Leartsakulpanich, U.; Kimura, K.; Kimura, A.; Chanchao, C. Expression of a secretory alpha-glucosidase II from Apis cerana indica in Pichia pastoris and its characterization (2013), BMC Biotechnol., 13, 16.
[Seo 2011] Seo, S.; Choi, K.; Hwang, S.; Kim, J.; Park, C.; Rho, J.; Cha, J. Characterization of the catalytic and kinetic properties of a thermostable Thermoplasma acidophilum alpha-glucosidase and its transglucosylation reaction with arbutin (2011), J. Mol. Catal. B, 72, 305-312 .
[Ma 2017] Ma, M.; Okuyama, M.; Sato, M.; Tagami, T.; Klahan, P.; Kumagai, Y.; Mori, H.; Kimura, A. Effects of mutation of Asn694 in Aspergillus niger alpha-glucosidase on hydrolysis and transglucosylation (2017), Appl. Microbiol. Biotechnol., 101, 6399-6408 .
[Jhong 2015] Jhong, C.; Riyaphan, J.; Lin, S.; Chia, Y.; Weng, C. Screening alpha-glucosidase and alpha-amylase inhibitors from natural compounds by molecular docking in silico (2015), Biofactors, 41, 242-251 .
[Jung 2016] Jung, J.H.; Seo, D.H.; Holden, J.F.; Kim, H.S.; Baik, M.Y.; Park, C.S. Broad substrate specificity of a hyperthermophilic alpha-glucosidase from Pyrobaculum arsenaticum (2016), Food Sci. Biotechnol., 25, 1665-1669 .
[Wang 2017b] Wang, S.; Wang, Q.; Zhou, Y.; Lu, Z.; Zhang, G.; Ma, Y. A new GH13 alpha-glucosidase from alkaliphilic Bacillus pseudofirmus 703 with both exo-alpha-1, 4-glucosidase and oligo-1, 6-glucosidase activities toward amylopectin (2017), Int. J. Biol. Macromol., 101, 973-982 .
[Kim 2017] Kim, N.R.; Jeong, D.W.; Ko, D.S.; Shim, J.H. Characterization of novel thermophilic alpha-glucosidase from Bifidobacterium longum (2017), Int. J. Biol. Macromol., 99, 594-599 .
[Zhao 2017] Zhao, N.; Xu, Y.; Wang, K.; Zheng, S. Synthesis of isomalto-oligosaccharides by Pichia pastoris displaying the Aspergillus niger alpha-glucosidase (2017), J. Agric. Food Chem., 65, 9468-9474 .
[Schneider 2016] Schneider, J.L.; Balu-Iyer, S.V. Phosphatidylserine converts immunogenic recombinant human acid alpha-glucosidase to a tolerogenic form in a mouse model of Pompe disease (2016), J. Pharm. Sci., 105, 3097-3104 .
[Cuebas-Irizarry 2017] Cuebas-Irizarry, M.F.; Irizarry-Caro, R.A.; Lopez-Morales, C.; Badillo-Rivera, K.M.; Rodriguez-Minguela, C.M.; Montalvo-Rodriguez, R. Cloning and molecular characterization of an alpha-glucosidase (MalH) from the halophilic archaeon Haloquadratum walsbyi (2017), Life, 7, E46 .
[Chen 2018] Chen, P.; Xu, R.; Wang, J.; Wu, Z.; Yan, L.; Zhao, W.; Liu, Y.; Ma, W.; Shi, X.; Li, H. Starch biotransformation into isomaltooligosaccharides using thermostable alpha-glucosidase from Geobacillus stearothermophilus (2018), PeerJ, 6, e5086 .